Curated chemical-gene interactions, Comparative Toxicogenomics Database
Organism: Homo sapiens

The compound results in decreased expression of protein:
- ATP5PD, ECHS1, EIF5A, HSP90B1, KRT19, LDHB, PPP2R1A, PRDX2, PSMA1, RANBP1, SERPINB6, WARS1, XRCC5, YWHAB (PMID 18422750)

The compound results in decreased activity of protein:
- BACE1 (PMID 28698023)

Interactions in context:
- the compound inhibits the reaction [TGFBI protein results in increased expression of ICAM1 protein] (PMID 27287417, 27887929)
- the compound inhibits the reaction [TGFBI protein results in increased secretion of IL6 protein] (PMID 27887929)
- the compound inhibits the reaction [lipopolysaccharide, Escherichia coli O111 B4 results in increased expression of [ITGAV protein binds to ITGB5 protein]] (PMID 27287417)
- the compound inhibits the reaction [Lipopolysaccharides results in increased secretion of ITGAV protein alternative form] (PMID 27887929)
- the compound inhibits the reaction [TGFBI protein results in increased secretion of ITGAV protein alternative form] (PMID 27887929)
- the compound inhibits the reaction [TGFBI protein results in increased phosphorylation of MAPK1 protein] (PMID 27887929)
- the compound inhibits the reaction [TGFBI protein results in increased phosphorylation of MAPK3 protein] (PMID 27887929)
- the compound inhibits the reaction [TGFBI protein results in increased phosphorylation of and affects the localization of RELA protein] (PMID 27887929)
- the compound inhibits the reaction [TGFBI protein results in increased expression of SELE protein] (PMID 27287417, 27887929)
- the compound inhibits the reaction [lipopolysaccharide, Escherichia coli O111 B4 results in increased expression of TGFBI mRNA] (PMID 27287417)
- the compound inhibits the reaction [lipopolysaccharide, Escherichia coli O111 B4 results in increased secretion of TGFBI protein] (PMID 27287417)
- the compound inhibits the reaction [Lipopolysaccharides results in increased expression of TGFBI mRNA] (PMID 27887929)
- the compound inhibits the reaction [Lipopolysaccharides results in increased secretion of TGFBI protein] (PMID 27887929)
- the compound inhibits the reaction [TGFBI protein results in increased expression of VCAM1 protein] (PMID 27287417, 27887929)
- the compound inhibits the reaction [TGFBI protein results in increased secretion of TNF protein] (PMID 27887929)

Effects on cell and tissue processes:
- the compound inhibits the reaction [TGFBI protein results in decreased actin filament polymerization], in Human Umbilical Vein Endothelial Cells (PMID 27887929)
- the compound inhibits the reaction [TGFBI protein results in increased cell migration], in Neutrophils (PMID 27287417)
- the compound inhibits the reaction [TGFBI protein affects regulation of membrane permeability], in Human Umbilical Vein Endothelial Cells (PMID 27287417, 27887929)
- the compound affects response to gamma radiation, in Lymphocytes (PMID 25824410)
- [di-n-hexyl phthalate affects terpenoid metabolic process] which results in decreased abundance of the compound, in Bone and Bones, Cell Line, Tumor (PMID 33043605)

Compound: Triterpenes (MeSH D014315)
